Organism: Pseudomonadaceae
Source: RegPrecise 3
Regulator type: Transcription factor
Genomes: Pseudomonas putida KT2440 (8 genes); Pseudomonas aeruginosa PAO1 (8 genes); Pseudomonas entomophila L48 (5 genes)
Most common sites: ACTTGTTATAACAAGT, ACTTGTTATAACGAGT

Regulated gene orthologs, most conserved first:
- PA2299 (Putative alkanesulfonate metabolism utilization regulator, GntR family): 3 of 3 genomes (PP0204, PA2299, PSEEN0174)
- PA2298 (Putative reductase (alkanesulfonate metabolism)): 3 of 3 genomes (PP0205, PA2298, PSEEN0175)
- PA2297 (Probable ferredoxin): 3 of 3 genomes (PP0206, PA2297, PSEEN0176)
- PA2293 (FOG: HEAT repeat protein): 3 of 3 genomes (PP0210, PA2293, PSEEN0177)
- PA2292 (hypothetical protein): 3 of 3 genomes (PP0211, PA2292, PSEEN0178)
- PA2296 (Alkanesulfonates ABC transporter, substrate-binding protein): 2 of 3 genomes (PP0207, PA2296)
- PA2295 (Alkanesulfonates ABC transporter, permease protein): 2 of 3 genomes (PP0208, PA2295)
- PA2294 (Alkanesulfonates ABC transporter, ATPase component): 2 of 3 genomes (PP0209, PA2294)

Regulog: PA2299 - Pseudomonadaceae
Biological process: Alkanesulfonates utilization
Regulator family: GntR/Others
